A KEGG ortholog group

The ortholog described above: small Cajal body-specific RNA 28
KEGG ortholog K28451
Symbol: SCARNA28, ZL1

Genes in model organisms
* Homo sapiens (human): SCARNA28
